# T-box protein 1
KEGG ortholog K10175
Symbol: TBX1

Diseases:
H00107
Other well-defined immunodeficiency syndromes
H00549
Tetralogy of Fallot
H01004
Velocardiofacial syndrome
H01524
DiGeorge syndrome
H01525
22q11.2 deletion syndrome

Functional classification:
Transcription factors > Eukaryotic Type > Other transcription factors > T-box

Genes in model organisms:
Homo sapiens (human): TBX1
Mus musculus (house mouse): Tbx1
